Organism: Mus musculus
Source: miRTarBase
Content: experimentally tested microRNA to target interactions; genes are those of the organism named

Weak evidence from HITS-CLIP, PMID 19536157 (4):
Abca6, Ddit4l, Diaph2, Prkcb

Weak evidence from HITS-CLIP, PMID 21258322 (25):
Tfcp2l1 Mga Nbeal1 Tubb5 Luc7l2 Il5ra Igfbpl1 Mtfr2 Dph6 Tmem236 Tacr2 Tmc7 Zfp516 Paxbp1 Mkrn2os Padi2 Lonrf1 Fbxl14 Appl1 Armc2 Zfp839 Slc11a2 Zfp963 Kif24 Adamts9

Weak evidence from HITS-CLIP, PMID 23142080 (10):
Btnl9 Evi2b Gimap1 Plag1 Ints6 Pik3r1 Scoc Gnb4 Zfhx3 Rbm47

Weak evidence from HITS-CLIP, PMID 23597149 (5):
Ly96, Nfatc2, Oas3, Stxbp6, Ubn2

Weak evidence from HITS-CLIP, PMID 25083871 (178):
1110059G10Rik, 2610008E11Rik, A130010J15Rik, A630001G21Rik, Acr, Adam9, Ado, AI429214, Akap7, Alg6, Arhgef11, Arid4b, Arl15, Arl8a, Atf7, Atp8b1, B3gnt2, Bcas1, Bltp3b, Bmper, Cacnb2, Casz1, Ccdc138, Ccdc169, Ccdc82,
Cd200r1, Cdc14a, Cdk19, Cdk7, Cecr2, Cenpl, Cfap68, Chic1, Cnr1, Col24a1, Cox15, Csrnp3, Cxcl5, Cysltr1, Dcdc2a, Dennd4a, Dmtn, Dnm3, Drp2, Ehhadh, Eif2s1, En2, Ezr, Fam169a, Fam169b,
Fbxl17, Fech, Fndc1, Foxq1, Fzd3, Fzd5, Gabra2, Gfod1, Glra2, Golt1a, Gon7, Gpr85, Gprasp3, Gramd1c, Grb2, Gse1, Gsk3b, Gskip, Gstt3, Gtpbp2, Hecw1, Hivep3, Hnrnpa3, Iars2, Id2,
Il17ra, Ints12, Ints8, Lekr1, Lemd3, Loxl3, Lrrc71, Maf, Mbd4, Mcam, Mecp2, Mfsd2b, Mindy2, Mkx, Mllt3, Mtf1, Myf5, Myt1l, Nceh1, Nck2, Nectin4, Nedd4l, Neu4, Nfkbia, Nol4,
Nrf1, Nufip2, Oas1e, Or52n4, Or5ap2, Osbp, Pappa, Pcnx4, Pgm2l1, Pias1, Pira1, Pira2, Pitpnb, Pkib, Pofut1, Ppm1k, Prdm16, Prkaa1, Prkca, Prkcd, Prrx1, Ptp4a1, Ptprk, Ptprr, Rabgap1,
Rad23a, Rad51d, Rai1, Rasa2, Rasal2, Rassf5, Rock2, Scn2a, Selenos, Slc22a15, Slc35a3, Slc72a1, Slc8a1, Snx27, Sox14, Spry1, Srgap3, Stard8, Stat1, Tbc1d24, Tctn3, Tec, Tfap2b, Thnsl1, Tigd5,
Tmem161b, Tmem200a, Tpte, Trak2, Trhr, Trim12c, Trmt11, Tspan12, Tspoap1, Ttc7, Ugt2b35, Usp29, Uty, Vmn2r123, Vps26a, Wfdc12, Ybey, Ypel2, Ythdc2, Zbtb6, Zbtb7b, Zfp169, Zfp365, Zfp518b, Zfp608,
Zfp872, Zfp874b, Zfp882

microRNA: mmu-miR-669f-3p
